An enzyme class
Reactions measured:
- H2O + Laminarin <-> Unknown
- H2O + beta-D-Glucan <-> Unknown
- H2O + Lichenin <-> Unknown
- H2O + 3,4-Dinitrophenyl-3-O-beta-cellobiosyl-beta-D-glucoside <-> 3,4-Dinitrophenol + 3-O-beta-Cellobiosyl-beta-D-glucoside
- H2O + 2,4-Dinitrophenyl-3-O-beta-cellobiosyl-beta-D-glucoside <-> 2,4-Dinitrophenol + 3-O-beta-Cellobiosyl-beta-D-glucoside
- H2O + 4-Methylumbelliferyl-3-O-beta-cellotetrasyl-beta-D-glucoside <-> 4-Methylumbelliferone + 3-O-beta-Cellotetrasyl-beta-D-glucoside
- H2O + 4-Methylumbelliferyl-3-O-beta-cellotriosyl-beta-D-glucoside <-> 4-Methylumbelliferone + 3-O-beta-Cellotriosyl-beta-D-glucoside
- H2O + 4-Methylumbelliferyl-3-O-beta-cellobiosyl-beta-D-glucoside <-> 4-Methylumbelliferone + 3-O-beta-Cellobiosyl-beta-D-glucoside
- H2O + 1,3-beta-D-Glucan <-> D-Glucose + 1,3-beta-D-Glucan
- H2O + Lichenin <-> n 3-O-beta-Cellobiosyl-beta-D-glucoside

EC 3.2.1.73, licheninase (SABIO-RK enzyme)
Other names: (1->3)-(1->4)-beta-D-glucan 4-glucanohydrolase; lichenase; beta-(1->4)-D-glucan 4-glucanohydrolase; 1,3; ,4-beta-glucan endohydrolase; 1,3; ,4-beta-glucan 4-glucanohydrolase; 1,3-1,4-beta-D-glucan 4-glucanohydrolase
Class: Hydrolases > Glycosidases > Hydrolysing O-glycosyl compounds